Ortholog: peptidoglycan lytic transglycosylase G
KEGG ortholog K07082
Symbol: mltG
EC: 4.2.2.29

[Functional classification]
  KEGG Orthology (KO) > Brite Hierarchies > Protein families: metabolism > Peptidoglycan biosynthesis and degradation proteins
  Enzymes > 4. Lyases > 4.2  Carbon-oxygen lyases > 4.2.2  Acting on polysaccharides > 4.2.2.29  peptidoglycan lytic transglycosylase
  Peptidoglycan biosynthesis and degradation proteins > Peptidoglycan biosynthesis and degradation > Lytic transglycosylase

[Genes in model organisms]
  Escherichia coli K-12 MG1655: mltG
  Bacillus subtilis subsp. subtilis 168: yrrL
  Mycobacterium tuberculosis H37Rv: Rv2553c
  Pseudomonas aeruginosa PAO1: PA2963

[Cross-references]
  COG: COG1559
  GO: 0008933

[References]
  Yunck R et al. Identification of MltG as a potential terminase for peptidoglycan polymerization in bacteria. Mol Microbiol 99:700-18 (2016) doi:10.1111/mmi.13258
